Ortholog: transient receptor potential cation channel subfamily C member 1
KEGG ortholog K04964
Symbol: TRPC1

[Pathways]
Axon guidance (map04360)
Glutamatergic synapse (map04724)
Serotonergic synapse (map04726)
map04900 (map04900)
GnRH secretion (map04929)
Pancreatic secretion (map04972)

[Functional classification]
KEGG Orthology (KO) > Brite Hierarchies > Protein families: signaling and cellular processes > Ion channels
Ion channels > Voltage-gated cation channels > Transient receptor potential channel (TRP)

[Genes in model organisms]
Homo sapiens (human): TRPC1
Mus musculus (house mouse): Trpc1
Rattus norvegicus (rat): Trpc1
Danio rerio (zebrafish): trpc1

[Cross-references]
GO: 0015279
TC: 1.A.4.1.3

[References]
Ahmmed GU et al. Protein kinase Calpha phosphorylates the TRPC1 channel and regulates store-operated Ca2+ entry in endothelial cells. J Biol Chem 279:20941-9 (2004) doi:10.1074/jbc.M313975200
Zhu X et al. Molecular cloning of a widely expressed human homologue for the Drosophila trp gene. FEBS Lett 373:193-8 (1995) PMID:7589464
